MNXR152990: 8-amino-7-oxononanoate synthase

Reaction: L-alanine + 6-carboxyhexanoyl-CoA = CO2 + (8S)-8-amino-7-oxononanoate + acyl carrier protein
Not balanced or not checked.
EC numbers: 2.3.1.47 (8-amino-7-oxononanoate synthase)

The same reaction in each source database:
- BiGG AOXS_m (8-amino-7-oxononanoate synthase): Acyl carrier protein + CO2 CO2 + 8-Amino-7-oxononanoate = L-Alanine + H+ + Pimeloyl-[acyl-carrier protein]
- BiGG AOXSr2 (8-amino-7-oxononanoate synthase): 8-Amino-7-oxononanoate + Acyl carrier protein + CO2 CO2 = L-Alanine + Pimeloyl-[acyl-carrier protein]
